Reaction: Alginate 5 units of D mannuronate completelly acetylated [side 1] + 5 CoA [side 2] = Prealginate KT2440 beta 1 4 linked copolymers of beta D mannuronic acid 5 units [side 1] + 5 acetyl-CoA [side 2]
Not balanced or not checked. Transport between compartments.
Compounds:
- Alginate 5 units of D mannuronate completelly acetylated (MNXM1092550; biggM:algac__M)
- CoA (MNXM727276; chebi:57287), C21H32N7O16P3S, charge -4, SMILES CC(C)(COP(=O)([O-])OP(=O)([O-])OC[C@H]1O[C@@H](N2C=NC3=C2N=CN=C3N)[C@H](O)[C@@H]1OP(=O)([O-])[O-])[C@@H](O)C(=O)NCCC(=O)NCCS
- Prealginate KT2440 beta 1 4 linked copolymers of beta D mannuronic acid 5 units (MNXM1094044; biggM:prealginate__M)
- acetyl-CoA (MNXM1104266; chebi:57288), C23H34N7O17P3S, charge -4, SMILES CC(=O)SCCNC(=O)CCNC(=O)[C@H](O)C(C)(C)COP(=O)([O-])OP(=O)([O-])OC[C@H]1O[C@@H](N2C=NC3=C2N=CN=C3N)[C@H](O)[C@@H]1OP(=O)([O-])[O-]

The same reaction in each source database:
- BiGG: 5 Coenzyme A [cytosol] + Alginate  5 units of  D mannuronate completelly acetylated [periplasm] = 5 Acetyl-CoA [cytosol] + Prealginate KT2440   beta 1 4  linked copolymers of  beta D mannuronic acid  5 units [periplasm]

Names: O Acetylation of Alginate 5 units acetyl coa dependent

Source identifiers: BiGG ALGAC5
MetaNetX MNXR154561
